Organism: Nostoc punctiforme (strain ATCC 29133 / PCC 73102)

Member: 7-cyano-7-deazaguanine synthase, gene queC (Npun_F4475), UniProt B2IUR7, EC 6.3.4.20
  7-carboxy-7-carbaguanine + NH4(+) + 2 ATP => 7-cyano-7-carbaguanine + 2 AMP + 2 diphosphate + 2 H(+) [RHEA:27982]
  7-carboxy-7-carbaguanine + ATP + H(+) => 7-carboxyadenylyl-7-carbaguanine + diphosphate [RHEA:85175]
  7-carboxyadenylyl-7-carbaguanine + NH4(+) => 7-amido-7-carbaguanine + AMP + 2 H(+) [RHEA:85179]
  7-amido-7-carbaguanine + ATP => 7-iminomethyladenylyl-7-carbaguanine + diphosphate [RHEA:85183]
  7-iminomethyladenylyl-7-carbaguanine => 7-cyano-7-carbaguanine + AMP + H(+) [RHEA:85187]
  Cofactors: Zn(2+)
  Function: Catalyzes the ATP-dependent conversion of 7-carboxy-7-deazaguanine (CDG) to 7-cyano-7-deazaguanine (preQ(0)).
  Evidence for the pathway: by sequence model

Pathway: 7-cyano-7-deazaguanine biosynthesis (purine metabolism) in Nostoc punctiforme (strain ATCC 29133 / PCC 73102).
